OptFlux repository model iAI549: Amino Acid Metabolism
Organism: an organism that the file does not name
138 reactions and 131 genes.

1. alanine racemase, EC 5.1.1.1
   L Alanine <-> D Alanine  (cytosol)

2. D alanine D alanine ligase reversible, EC 6.3.2.4
   2 D Alanine + ATP <-> ADP + D Alanyl D alanine + H + Phosphate  (cytosol)
   Genes: 154

3. Alanyl tRNA synthetase, EC 6.1.1.7
   L Alanine + ATP + tRNA Ala HOX -> L Alanyl tRNA Ala + AMP + Diphosphate  (cytosol)
   Genes: 14

4. 3 Fumarylpyruvate acylhydrolase, EC 3.7.1.5
   3 Fumarylpyruvate + H2O -> Fumarate + H + Pyruvate  (cytosol)
   Genes: 325

5. argininosuccinate lyase, EC 4.3.2.1
   N omega L Arginino succinate <-> L Arginine + Fumarate  (cytosol)
   Genes: 335

6. arginine decarboxylase, EC 4.1.1.19
   L Arginine + H -> Agmatine + CO2  (cytosol)
   Genes: 124

7. agmatinase, EC 3.5.3.11
   Agmatine + H2O -> Putrescine + Urea  (cytosol)

8. Homospermidine synthase, EC 2.5.1.44
   2 Putrescine -> Homospermidine + Ammonium  (cytosol)

9. Arginyl tRNA synthetase, EC 6.1.1.19
   L Arginine + ATP + tRNA Arg HOX -> AMP + L Arginyl tRNA Arg + Diphosphate  (cytosol)
   Genes: 337

10. 2 aceto 2 hydroxybutanoate synthase, EC 2.2.1.6
   2 Oxobutanoate + H + Pyruvate -> S 2 Aceto 2 hydroxybutanoate + CO2  (cytosol)
   Genes: 222 and 223

11. ketol acid reductoisomerase 2 Acetolactate, EC 1.1.1.86
   S 2 Aceto 2 hydroxybutanoate + H + Nicotinamide adenine dinucleotide phosphate reduced <-> R 2 3 Dihydroxy 3 methylpentanoate + NADP+  (cytosol)
   Genes: 221

12. Dihydroxy acid dehydratase 2 3 dihydroxy 3 methylpentanoate, EC 4.2.1.9
   R 2 3 Dihydroxy 3 methylpentanoate -> S 3 Methyl 2 oxopentanoate + H2O  (cytosol)
   Genes: 224

13. isoleucine transaminase, EC 2.6.1.42
   2 Oxoglutarate + L Isoleucine <-> S 3 Methyl 2 oxopentanoate + L Glutamate  (cytosol)
   Genes: 5

14. 2 oxoisovalerate dehydrogenase acylating 3 methyl 2 oxopentanoate, EC 1.2.1.25
   S 3 Methyl 2 oxopentanoate + CoA + NAD+ -> 2 Methylbutanoyl CoA + CO2 + Nicotinamide adenine dinucleotide reduced  (cytosol)

15. N acetylglutamate synthase, EC 2.3.1.1
   Acetyl CoA + L Glutamate -> N Acetyl L glutamate + CoA + H  (cytosol)
   Genes: 331 or (100 or 119)

16. acetylglutamate kinase, EC 2.7.2.8
   N Acetyl L glutamate + ATP -> N Acetyl L glutamyl 5 phosphate + ADP  (cytosol)
   Genes: 332

17. N acetyl g glutamyl phosphate reductase, EC 1.2.1.38
   N Acetyl L glutamate 5 semialdehyde + NADP+ + Phosphate <-> N Acetyl L glutamyl 5 phosphate + H + Nicotinamide adenine dinucleotide phosphate reduced  (cytosol)
   Genes: 405

18. ornithine transacetylase, EC 2.3.1.35
   N2 Acetyl L ornithine + L Glutamate <-> N Acetyl L glutamate + L Ornithine  (cytosol)
   Genes: 331

19. ornithine carbamoyltransferase, EC 2.1.3.3
   Carbamoyl phosphate + L Ornithine <-> L Citrulline + H + Phosphate  (cytosol)
   Genes: 362

20. argininosuccinate synthase, EC 6.3.4.5
   L Aspartate + ATP + L Citrulline -> AMP + N omega L Arginino succinate + H + Diphosphate  (cytosol)
   Genes: 334

21. ornithine decarboxylase, EC 4.1.1.17
   H + L Ornithine -> CO2 + Putrescine  (cytosol)
   Genes: 124

22. ornithine transaminase, EC 2.6.1.13
   2 Oxoglutarate + L Ornithine -> L Glutamate + L Glutamate 5 semialdehyde  (cytosol)
   Genes: 333

23. L glutamate 5 semialdehyde dehydratase spontaneous
   L Glutamate 5 semialdehyde <-> 1 Pyrroline 5 carboxylate + H + H2O  (cytosol)

24. pyrroline 5 carboxylate reductase, EC 1.5.1.2
   1 Pyrroline 5 carboxylate + 2 H + Nicotinamide adenine dinucleotide phosphate reduced -> NADP+ + L Proline  (cytosol)
   Genes: 45

25. Prolyl tRNA synthetase, EC 6.1.1.15
   ATP + L Proline + tRNA Pro HOX -> AMP + Diphosphate + L Prolyl tRNA Pro  (cytosol)
   Genes: 56

26. acetylornithine transaminase, EC 2.6.1.11
   N2 Acetyl L ornithine + 2 Oxoglutarate <-> N Acetyl L glutamate 5 semialdehyde + L Glutamate  (cytosol)
   Genes: 333

27. L alanine transaminase, EC 2.6.1.2
   2 Oxoglutarate + L Alanine <-> L Glutamate + Pyruvate  (cytosol)
   Genes: 351

28. aspartate transaminase, EC 2.6.1.1
   2 Oxoglutarate + L Aspartate <-> L Glutamate + Oxaloacetate  (cytosol)
   Genes: 190 or 139 or 351

29. LL Diaminopimelate aminotransferase
   LL 2 6 Diaminoheptanedioate + 2 Oxoglutarate <-> L Glutamate + H + H2O + 2 3 4 5 Tetrahydrodipicolinate  (cytosol)
   Genes: 190

30. glutamine synthetase, EC 6.3.1.2
   ATP + L Glutamate + Ammonium -> ADP + L Glutamine + H + Phosphate  (cytosol)
   Genes: 290 or 454

31. anthranilate synthase, EC 4.1.3.27
   Chorismate + L Glutamine -> Anthranilate + L Glutamate + H + Pyruvate  (cytosol)
   Genes: 373 and 374

32. anthranilate phosphoribosyltransferase, EC 2.4.2.18
   Anthranilate + 5 Phospho alpha D ribose 1 diphosphate -> Diphosphate + N 5 Phospho D ribosyl anthranilate  (cytosol)
   Genes: 28 or 375

33. phosphoribosylanthranilate isomerase, EC 5.3.1.24
   N 5 Phospho D ribosyl anthranilate <-> 1 2 Carboxyphenylamino 1 deoxy D ribulose 5 phosphate  (cytosol)
   Genes: 377

34. indole 3 glycerol phosphate synthase, EC 4.1.1.48
   1 2 Carboxyphenylamino 1 deoxy D ribulose 5 phosphate + H -> C 3 Indolyl glycerol 3 phosphate + CO2 + H2O  (cytosol)
   Genes: 376

35. tryptophan synthase indoleglycerol phosphate, EC 4.2.1.20
   C 3 Indolyl glycerol 3 phosphate + L Serine -> Glyceraldehyde 3 phosphate + H2O + L Tryptophan  (cytosol)
   Genes: 380 and (379 or 287)

36. Tryptophanyl tRNA synthetase, EC 6.1.1.2
   ATP + tRNA Trp HOX + L Tryptophan -> AMP + Diphosphate + L Tryptophanyl tRNA Trp  (cytosol)
   Genes: 352

37. glutamate 5 kinase, EC 2.7.2.11
   ATP + L Glutamate -> ADP + L Glutamate 5 phosphate  (cytosol)
   Genes: 341

38. Glutamyl tRNA synthetase, EC 6.1.1.17
   ATP + L Glutamate + tRNA Glu HOX -> AMP + L Glutamyl tRNA Glu + Diphosphate  (cytosol)
   Genes: 357

39. glutaminyl tRNA synthase glutamine hydrolysing
   ATP + L Glutamine + L Glutamyl tRNA Glu + H2O -> ADP + L Glutaminyl tRNA Gln + L Glutamate + H + Phosphate  (cytosol)
   Genes: 349 and 350 and 390

40. histidinol phosphate transaminase, EC 2.6.1.9
   L Glutamate + 3 Imidazol 4 yl 2 oxopropyl phosphate -> 2 Oxoglutarate + H + L Histidinol phosphate  (cytosol)
   Genes: 231

41. glutamate synthase NADPH, EC 1.4.1.13
   2 Oxoglutarate + L Glutamine + H + Nicotinamide adenine dinucleotide phosphate reduced -> 2 L Glutamate + NADP+  (cytosol)
   Genes: (26 or 295 or 244) or ((292 and 293) or 11)

42. leucine transaminase, EC 2.6.1.42
   2 Oxoglutarate + L Leucine <-> 4 Methyl 2 oxopentanoate + L Glutamate  (cytosol)
   Genes: 5

43. 2 oxoisovalerate dehydrogenase acylating 4 methyl 2 oxopentaoate, EC 1.2.1.25
   4 Methyl 2 oxopentanoate + CoA + NAD+ <-> CO2 + Isovaleryl CoA + Nicotinamide adenine dinucleotide reduced  (cytosol)

44. phenylalanine transaminase, EC 2.6.1.58
   2 Oxoglutarate + L Phenylalanine <-> L Glutamate + Phenylpyruvate  (cytosol)
   Genes: 231

45. 3 phosphoserine aminotransferase, EC 2.6.1.52
   3 Phosphohydroxypyruvate + L Glutamate <-> 2 Oxoglutarate + O Phospho L serine  (cytosol)
   Genes: 146

46. homocitrate synthase, EC 4.1.3.21
   Acetyl CoA + 2 Oxoglutarate + H2O -> CoA + H + Homocitrate  (cytosol)
   Genes: 404

47. saccharopine dehydrogenase NAD L lysine forming, EC 1.5.1.7
   L Saccharopine + H2O + NAD+ <-> 2 Oxoglutarate + H + L Lysine + Nicotinamide adenine dinucleotide reduced  (cytosol)
   Genes: 4

48. succinyldiaminopimelate transaminase, EC 2.6.1.17
   2 Oxoglutarate + N Succinyl LL 2 6 diaminoheptanedioate <-> L Glutamate + N Succinyl 2 L amino 6 oxoheptanedioate  (cytosol)
   Genes: 333

49. tyrosine transaminase, EC 2.6.1.5
   2 Oxoglutarate + L Tyrosine <-> 3 4 Hydroxyphenyl pyruvate + L Glutamate  (cytosol)
   Genes: 231

50. valine transaminase, EC 2.6.1.42
   2 Oxoglutarate + L Valine <-> 3 Methyl 2 oxobutanoate + L Glutamate  (cytosol)
   Genes: 5

51. 2 isopropylmalate synthase, EC 4.1.3.12
   3 Methyl 2 oxobutanoate + Acetyl CoA + H2O -> 3 Carboxy 3 hydroxy 4 methylpentanoate + CoA + H  (cytosol)
   Genes: 220 or 216

52. 2 isopropylmalate hydratase, EC 4.2.1.33
   2 Isopropylmaleate + H2O <-> 3 Carboxy 3 hydroxy 4 methylpentanoate  (cytosol)
   Genes: 93 and 94 and 218 and 219

53. 2 oxoisovalerate dehydrogenase acylating 3 methyl 2 oxobutanoate, EC 1.2.1.25
   3 Methyl 2 oxobutanoate + CoA + NAD+ -> CO2 + Isobutyryl CoA + Nicotinamide adenine dinucleotide reduced  (cytosol)

54. lysine 2 3 aminomutase, EC 5.4.3.2
   L Lysine <-> 3S 3 6 Diaminohexanoate  (cytosol)
   Genes: 153 or 48

55. Lysyl tRNA synthetase, EC 6.1.1.6
   ATP + L Lysine + tRNA Lys HOX -> AMP + L Lysine tRNA Lys + Diphosphate  (cytosol)
   Genes: 141 or 247

56. phosphoserine phosphatase L serine, EC 3.1.3.3
   H2O + O Phospho L serine -> Phosphate + L Serine  (cytosol)
   Genes: 324

57. glycine hydroxymethyltransferase, EC 2.1.2.1
   L Serine + 5 6 7 8 Tetrahydrofolate <-> Glycine + H2O + 5 10 Methylenetetrahydrofolate  (cytosol)
   Genes: 87

58. Glycyl tRNA synthetase, EC 6.1.1.14
   ATP + Glycine + tRNA Gly HOX -> AMP + Glycyl tRNA Gly + Diphosphate  (cytosol)
   Genes: 206

59. threonine aldolase, EC 4.1.2.5
   L Threonine <-> Acetaldehyde + Glycine  (cytosol)
   Genes: 415

60. 5 10 methylenetetrahydrofolate reductase NADP, EC 1.7.99.5
   2 H + 5 10 Methylenetetrahydrofolate + Nicotinamide adenine dinucleotide phosphate reduced -> 5 Methyltetrahydrofolate + NADP+  (cytosol)

61. methionine synthase, EC 2.1.1.13
   5 Methyltetrahydrofolate + L Homocysteine -> H + L Methionine + 5 6 7 8 Tetrahydrofolate  (cytosol)

62. methionine adenosyltransferase, EC 2.5.1.6
   ATP + H2O + L Methionine -> S Adenosyl L methionine + Phosphate + Diphosphate  (cytosol)
   Genes: 115

63. L methionine S oxide reductase H2O2
   Hydrogen peroxide + L Methionine -> H2O + L Methionine S oxide  (cytosol)
   Genes: 438 or 330

64. L methionine S oxide reductase trdrd, EC 1.8.4.13, 1.8.4.14
   L Methionine S oxide + Reduced thioredoxin -> H2O + L Methionine + Oxidized thioredoxin  (cytosol)
   Genes: 438 or 330

65. Methionyl tRNA synthetase, EC 6.1.1.10
   ATP + L Methionine + tRNA Met HOX -> AMP + L Methionyl tRNA Met + Diphosphate  (cytosol)
   Genes: 66

66. Methionyl tRNA formyltransferase, EC 2.1.2.9
   10 Formyltetrahydrofolate + L Methionyl tRNA Met -> N Formylmethionyl tRNA + 5 6 7 8 Tetrahydrofolate  (cytosol)
   Genes: 411

67. formate tetrahydrofolate ligase, EC 6.3.4.3
   ATP + Formate + 5 6 7 8 Tetrahydrofolate <-> 10 Formyltetrahydrofolate + ADP + Phosphate  (cytosol)
   Genes: 175

68. adenosine 5 phosphosulfate reductase
   Adenosine 5 phosphosulfate + Reduced thioredoxin <-> AMP + 2 H + Sulfite + Oxidized thioredoxin  (cytosol)

69. sulfite reductase NADPH2, EC 1.8.1.2
   3 H2O + Hydrogen sulfide + 3 NADP+ <-> 4 H + 3 Nicotinamide adenine dinucleotide phosphate reduced + Sulfite  (cytosol)

70. serine O acetyltransferase, EC 2.3.1.30
   Acetyl CoA + L Serine <-> O Acetyl L serine + CoA  (cytosol)
   Genes: 398

71. cysteine synthase, EC 4.2.99.8
   O Acetyl L serine + Hydrogen sulfide -> Acetate + L Cysteine  (cytosol)
   Genes: 299

72. O Acetyl L homoserine acetate lyase adding methanethiol, EC 4.2.99.10
   O Acetyl L homoserine + Hydrogen sulfide <-> Acetate + L Homocysteine  (cytosol)

73. Cysteinyl tRNA synthetase, EC 6.1.1.16
   ATP + L Cysteine + tRNA Cys HOX -> AMP + L Cysteinyl tRNA Cys + Diphosphate  (cytosol)
   Genes: 18

74. L serine deaminase, EC 4.3.1.17
   L Serine <-> Ammonium + Pyruvate  (cytosol)
   Genes: 320

75. acetolactate synthase Also catalyzes ACHBS, EC 4.1.3.18
   H + 2 Pyruvate -> S 2 Acetolactate + CO2  (cytosol)
   Genes: 222 and 223

76. ketol acid reductoisomerase 2 3 dihydroxy 3 methylbutanoate, EC 1.1.1.86
   R 2 3 Dihydroxy 3 methylbutanoate + NADP+ <-> S 2 Acetolactate + H + Nicotinamide adenine dinucleotide phosphate reduced  (cytosol)
   Genes: 221

77. R citramalate synthase
   Acetyl CoA + H + H2O + Pyruvate <-> 3R citramalate + CoA  (cytosol)
   Genes: 216

78. Isopropylmalate isomerase, EC 4.2.1.35
   3R citramalate <-> Citraconate + H2O  (cytosol)
   Genes: 93 and 94 and 218 and 219

79. Isopropylmalate isomerase
   Citraconate + H2O <-> D erythro 3 Methylmalate  (cytosol)
   Genes: 93 and 94 and 218 and 219

80. Isopropylmalate dehydrogenase
   D erythro 3 Methylmalate + NAD+ <-> 2 Oxobutanoate + CO2 + 2 H + Nicotinamide adenine dinucleotide reduced  (cytosol)
   Genes: 217

81. dihydrodipicolinate synthase, EC 4.2.1.52
   L Aspartate 4 semialdehyde + Pyruvate -> 2 3 Dihydrodipicolinate + H + 2 H2O  (cytosol)
   Genes: 277

82. dihydrodipicolinate reductase NADPH, EC 1.3.1.26
   2 3 Dihydrodipicolinate + H + Nicotinamide adenine dinucleotide phosphate reduced -> NADP+ + 2 3 4 5 Tetrahydrodipicolinate  (cytosol)
   Genes: 275

83. tetrahydropicolinate succinylase, EC 2.3.1.117
   H2O + Succinyl CoA + 2 3 4 5 Tetrahydrodipicolinate -> CoA + N Succinyl 2 L amino 6 oxoheptanedioate  (cytosol)
   Genes: 121

84. Seryl tRNA synthetase, EC 6.1.1.11
   ATP + L Serine + tRNA Ser HOX -> AMP + Diphosphate + L Seryl tRNA Ser  (cytosol)
   Genes: 140

85. histidinol phosphatase, EC 3.1.3.15
   H2O + L Histidinol phosphate -> L Histidinol + Phosphate  (cytosol)
   Genes: 424

86. histidinol dehydrogenase, EC 1.1.1.23
   H2O + L Histidinol + 2 NAD+ -> 3 H + L Histidine + 2 Nicotinamide adenine dinucleotide reduced  (cytosol)
   Genes: 232

87. Histidyl tRNA synthetase, EC 6.1.1.21
   ATP + L Histidine + tRNA His HOX -> AMP + L Histidyl tRNA His + Diphosphate  (cytosol)
   Genes: 3 or 234

88. Glutaminyl tRNA synthetase, EC 6.1.1.18
   ATP + L Glutamine + tRNA Gln HOX -> AMP + L Glutaminyl tRNA Gln + Diphosphate  (cytosol)
   Genes: 357

89. Imidazole glycerol 3 phosphate synthase, EC 2.4.2.-, 4.1.3.-, 4.3.2.
   L Glutamine + 5 5 phospho 1 deoxyribulos 1 ylamino methylideneamino 1 5 phosphoribosyl imidazole 4 carboxamide -> 5 Amino 1 5 Phospho D ribosyl imidazole 4 carboxamide + D erythro 1 Imidazol 4 yl glycerol 3 phosphate + L Glutamate + 2 H  (cytosol)
   Genes: 294 or 273 or 297

90. imidazoleglycerol phosphate dehydratase, EC 4.2.1.19
   D erythro 1 Imidazol 4 yl glycerol 3 phosphate + H -> H2O + 3 Imidazol 4 yl 2 oxopropyl phosphate  (cytosol)
   Genes: 230

91. dihydroxy acid dehydratase 2 3 dihydroxy 3 methylpentanoate, EC 4.2.1.9
   R 2 3 Dihydroxy 3 methylpentanoate -> R 2 Oxo 3 methylpentanoate + H2O  (cytosol)
   Genes: 224

92. asparagine synthetase, EC 6.3.1.1
   L Aspartate + ATP + Ammonium -> AMP + L Asparagine + H + Diphosphate  (cytosol)
   Genes: 42

93. aspartate kinase, EC 2.7.2.4
   L Aspartate + ATP <-> 4 Phospho L aspartate + ADP  (cytosol)
   Genes: 407

94. aspartate semialdehyde dehydrogenase, EC 1.2.1.11
   L Aspartate 4 semialdehyde + NADP+ + Phosphate <-> 4 Phospho L aspartate + H + Nicotinamide adenine dinucleotide phosphate reduced  (cytosol)
   Genes: 276

95. L aspartase, EC 4.3.1.1
   L Aspartate -> Fumarate + Ammonium  (cytosol)
   Genes: 335

96. Aspartyl tRNA synthetase, EC 6.1.1.12
   L Aspartate + ATP + tRNA Asp HOX -> AMP + L Aspartyl tRNA Asp + Diphosphate  (cytosol)
   Genes: 177

97. ATP phosphoribosyltransferase, EC 2.4.2.17
   ATP + 5 Phospho alpha D ribose 1 diphosphate -> Diphosphate + 1 5 Phosphoribosyl ATP  (cytosol)
   Genes: 233

98. phosphoribosyl ATP pyrophosphatase, EC 3.6.1.31
   H2O + 1 5 Phosphoribosyl ATP -> H + Diphosphate + 1 5 Phosphoribosyl AMP  (cytosol)
   Genes: 347

99. phosphoribosyl AMP cyclohydrolase, EC 3.5.4.19
   H + H2O + 1 5 Phosphoribosyl AMP -> 1 5 Phosphoribosyl 5 5 phosphoribosylamino methylideneaminoimidazole 4 carboxamide  (cytosol)
   Genes: 347

100. 1 5 phosphoribosyl 5 5 phosphoribosylamino methylideneamino imidazole 4 carboxamide isomerase, EC 5.3.1.16
   1 5 Phosphoribosyl 5 5 phosphoribosylamino methylideneaminoimidazole 4 carboxamide <-> 5 5 phospho 1 deoxyribulos 1 ylamino methylideneamino 1 5 phosphoribosyl imidazole 4 carboxamide  (cytosol)
   Genes: 348

101. 3 deoxy D arabino heptulosonate 7 phosphate synthetase, EC 4.1.2.15
   D Erythrose 4 phosphate + H2O + Phosphoenolpyruvate -> 2 Dehydro 3 deoxy D arabino heptonate 7 phosphate + Phosphate  (cytosol)
   Genes: 110 or 378

102. 3 dehydroquinate synthase, EC 4.2.3.4
   2 Dehydro 3 deoxy D arabino heptonate 7 phosphate -> 3 Dehydroquinate + Phosphate  (cytosol)
   Genes: 109 or 72

103. 3 dehydroquinate dehydratase, EC 4.2.1.10
   3 Dehydroquinate <-> 3 Dehydroshikimate + H2O  (cytosol)
   Genes: 108

104. shikimate dehdrogenase, EC 1.1.1.25
   3 Dehydroshikimate + H + Nicotinamide adenine dinucleotide phosphate reduced <-> NADP+ + Shikimate  (cytosol)
   Genes: 107

105. shikimate kinase, EC 2.7.1.71
   ATP + Shikimate -> ADP + H + Shikimate 5 phosphate  (cytosol)
   Genes: 106

106. 3 phosphoshikimate 1 carboxyvinyltransferase, EC 2.5.1.19
   Phosphoenolpyruvate + Shikimate 5 phosphate <-> 5 O 1 Carboxyvinyl 3 phosphoshikimate + Phosphate  (cytosol)
   Genes: 105

107. chorismate synthase, EC 4.2.3.5
   5 O 1 Carboxyvinyl 3 phosphoshikimate -> Chorismate + Phosphate  (cytosol)
   Genes: 104

108. chorismate mutase, EC 5.4.99.5
   Chorismate -> Prephenate  (cytosol)
   Genes: 103 or 389

109. prephenate dehydrogenase, EC 1.3.1.12
   NAD+ + Prephenate -> 3 4 Hydroxyphenyl pyruvate + CO2 + Nicotinamide adenine dinucleotide reduced  (cytosol)
   Genes: 102

110. prephenate dehydratase, EC 4.2.1.51
   H + Prephenate -> CO2 + H2O + Phenylpyruvate  (cytosol)
   Genes: 103 or 389

111. dihydroxy acid dehydratase 2 3 dihydroxy 3 methylbutanoate, EC 4.2.1.9
   R 2 3 Dihydroxy 3 methylbutanoate -> 3 Methyl 2 oxobutanoate + H2O  (cytosol)
   Genes: 224

112. formylmethionine deformylase, EC 3.5.1.31
   N Formyl L methionine + H2O -> Formate + L Methionine  (cytosol)
   Genes: 199

113. glycine cleavage complex, EC 1.8.1.4
   Dihydrolipolprotein + NAD+ -> H + Lipoylprotein + Nicotinamide adenine dinucleotide reduced  (cytosol)
   Genes: 188

114. carbonate dehydratase HCO3 equilibration reaction, EC 4.2.1.1
   CO2 + H2O <-> H + Bicarbonate  (cytosol)

115. Acetyl CoAL homoserine O acetyltransferase, EC 2.3.1.31
   Acetyl CoA + L Homoserine <-> O Acetyl L homoserine + CoA  (cytosol)
   Genes: 7

116. homoserine dehydrogenase NADPH, EC 1.1.1.3
   L Homoserine + NADP+ <-> L Aspartate 4 semialdehyde + H + Nicotinamide adenine dinucleotide phosphate reduced  (cytosol)
   Genes: 321

117. homoserine kinase, EC 2.7.1.39
   ATP + L Homoserine -> ADP + H + O Phospho L homoserine  (cytosol)
   Genes: 74 or 303

118. threonine synthase, EC 4.2.3.1
   H2O + O Phospho L homoserine -> Phosphate + L Threonine  (cytosol)
   Genes: 320

119. L threonine deaminase, EC 4.3.1.19
   L Threonine -> 2 Oxobutanoate + Ammonium  (cytosol)
   Genes: 320

120. Threonyl tRNA synthetase, EC 6.1.1.3
   ATP + L Threonine + tRNA Thr HOX -> AMP + Diphosphate + L Threonyl tRNA Thr  (cytosol)
   Genes: 197

121. Isoleucyl tRNA synthetase, EC 6.1.1.5
   ATP + L Isoleucine + tRNA Ile HOX -> AMP + L Isoleucyl tRNA Ile + Diphosphate  (cytosol)
   Genes: 288

122. 3 isopropylmalate dehydrogenase, EC 1.1.1.85
   3 Carboxy 2 hydroxy 4 methylpentanoate + NAD+ -> 3 Carboxy 4 methyl 2 oxopentanoate + H + Nicotinamide adenine dinucleotide reduced  (cytosol)
   Genes: 217

123. 2 Oxo 4 methyl 3 carboxypentanoate decarboxylation, EC 1.1.1.85
   3 Carboxy 4 methyl 2 oxopentanoate + H -> 4 Methyl 2 oxopentanoate + CO2  (cytosol)

124. 3 isopropylmalate dehydratase, EC 4.2.1.33
   3 Carboxy 2 hydroxy 4 methylpentanoate <-> 2 Isopropylmaleate + H2O  (cytosol)
   Genes: 93 and 94 and 218 and 219

125. Leucyl tRNA synthetase, EC 6.1.1.4
   ATP + L Leucine + tRNA Leu HOX -> AMP + L Leucyl tRNA Leu + Diphosphate  (cytosol)
   Genes: 46

126. 5 methylthioribose 1 phosphate isomerase, EC 5.3.1.23
   5 Methylthio 5 deoxy D ribose 1 phosphate <-> 5 Methylthio 5 deoxy D ribulose 1 phosphate  (cytosol)
   Genes: 118

127. phosphoglycerate dehydrogenase, EC 1.1.1.95
   3 Phospho D glycerate + NAD+ -> 3 Phosphohydroxypyruvate + H + Nicotinamide adenine dinucleotide reduced  (cytosol)
   Genes: 145

128. phosphoglycerate dehydrogenase, EC 1.1.1.95
   3 Phospho D glycerate + NAD+ <-> 3 Phosphohydroxypyruvate + H + Nicotinamide adenine dinucleotide reduced  (cytosol)
   Genes: 145

129. Phenylalanyl tRNA synthetase, EC 6.1.1.20
   ATP + L Phenylalanine + tRNA Phe HOX -> AMP + L Phenylalanyl tRNA Phe + Diphosphate  (cytosol)
   Genes: 53 and 54

130. sulfate adenylyltransferase, EC 2.7.7.4
   ATP + GTP + H2O + Sulfate -> Adenosine 5 phosphosulfate + GDP + Phosphate + Diphosphate  (cytosol)
   Genes: 282 or 343 or 237 or 283

131. succinyl diaminopimelate desuccinylase, EC 3.5.1.18
   H2O + N Succinyl LL 2 6 diaminoheptanedioate -> LL 2 6 Diaminoheptanedioate + Succinate  (cytosol)
   Genes: 198 or 127

132. diaminopimelate epimerase, EC 5.1.1.7
   LL 2 6 Diaminoheptanedioate <-> meso 2 6 Diaminoheptanedioate  (cytosol)
   Genes: 191

133. diaminopimelate decarboxylase, EC 4.1.1.20
   meso 2 6 Diaminoheptanedioate + H -> CO2 + L Lysine  (cytosol)
   Genes: 124

134. superoxide dismutase, EC 1.15.1.1
   2 H + 2 Superoxide -> Hydrogen peroxide + O2  (cytosol)
   Genes: 272

135. L allo threonine aldolase
   L Allo threonine -> Acetaldehyde + Glycine  (cytosol)
   Genes: 415

136. threonine phosphate decarboxylase
   H + L Threonine O 3 phosphate -> D 1 Aminopropan 2 ol O phosphate + CO2  (cytosol)
   Genes: 165

137. Tyrosyl tRNA synthetase, EC 6.1.1.1
   ATP + tRNA Tyr HOX + L Tyrosine -> AMP + Diphosphate + L Tyrosyl tRNA Tyr  (cytosol)
   Genes: 147

138. Valyl tRNA synthetase, EC 6.1.1.9
   ATP + tRNA Val HOX + L Valine -> AMP + Diphosphate + L Valyl tRNA Val  (cytosol)
   Genes: 85

Genes: 332, 331, 100, 119, 222, 223, 333, 405, 154, 351, 14, 28, 375, 373, 374, 325, 124, 335, 334, 337, 276, 42, 407, 190, 139, 177, 233, 103, 389, 104, 216, 299, 18, 110, 378, 191, 224, 275, 277, 108, 109, 72, 199, 411, 175, 188, 87, 290, 454, 357, 341, 349, 350, 390, 26, 295, 244, 292, 293, 11, 206, 404, 232, 424, 3, 234, 7, 321, 74, 303, 231, 294, 273, 297, 230, 376, 5, 288, 217, 93, 94, 218, 219, 220, 221, 46, 153, 48, 141, 247, 115, 438, 330, 66, 118, 362, 45, 145, 53, 54, 102, 377, 347, 348, 56, 105, 146, 324, 4, 282, 343, 237, 283, 198, 127, 398, 320, 140, 107, 106, 272, 121, 415, 165, 197, 380, 379, 287, 352, 147, 85